A human disease entry

[Genes]
* RAB11B (RAB11B, member RAS oncogene family)

[Networks]
* Cytoskeleton in neurons (nt06541)

Name of this disease: Neurodevelopmental disorder with ataxic gait, absent speech, and decreased cortical white matter
KEGG disease H02863
Category: Congenital malformation

Neurodevelopmental disorder with ataxic gait, absent speech, and decreased cortical white matter (NDAGSCW) is a neurodevelopmental syndrome caused by heterozygous mutations in the RAB11B gene. This gene is one of three members of the Rab11 GTPase subfamily. The mutations alter GDP/GTP binding, inactivating the protein and inducing guanine nucleotide exchange factor (GEF) binding, which leads to protein mislocalization.

[Classification]
* Human diseases in ICD-11 classification > 20 Developmental anomalies > LD90  Conditions with disorders of intellectual development as a relevant clinical feature
* Pathway-based classification of diseases > Cellular process > nt06541  Cytoskeleton in neurons

[Cross-references]
* ICD-11: LD90.Y
* OMIM: 617807

[References]
* Lamers IJC et al. Recurrent De Novo Mutations Disturbing the GTP/GDP Binding Pocket of RAB11B Cause Intellectual Disability and a Distinctive Brain Phenotype. Am J Hum Genet 101:824-832 (2017) doi:10.1016/j.ajhg.2017.09.015
